Summary of the mechanism of allograft survival involving the mTOR pathway regulated by DNA methylation
DNA methylation modulates allograft survival and acute rejection after renal transplantation by regulating the mTOR pathway. Chaohong Zhu, et al. Am J Transplant. 2021 Feb;21(2):567-581. PMC7891393, F9

Summary of the mechanism of allograft survival involving the mTOR pathway regulated by DNA methylation. DNMT1 inhibits the expression of the mTOR upstream negative regulators to cause the phosphorylation of AKT, mTOR, and P70S6K, and ultimately influence the immune response. The DNA methylation inhibitor decitabine restrains the expression of DNMT1 and the high activity of mTOR pathway, ultimately ameliorating T cell–mediated rejection and improving the allograft survival. DNMT, DNA methyltransferase; mTOR, mechanistic target of rapamycin

Candidate Homo sapiens genes, from OCR of the figure and alias matching: DNMT1, MTOR, AKT1, AKT2, AKT3
